EC 1.2.7.6: glyceraldehyde-3-phosphate dehydrogenase (ferredoxin)

Reaction catalysed:
- D-glyceraldehyde 3-phosphate + 2 oxidized [2Fe-2S]-[ferredoxin] + H2O = (2R)-3-phosphoglycerate + 2 reduced [2Fe-2S]-[ferredoxin] + 3 H(+)
Other names: GAPOR; glyceraldehyde-3-phosphate Fd oxidoreductase; glyceraldehyde-3-phosphate ferredoxin reductase
Comments:
- Thought to function in place of glyceraldehyde-3-phosphate dehydrogenase and possibly phosphoglycerate kinase in the novel Embden-Meyerhof-type glycolytic pathway found in Pyrococcus furiosus.
- Specific for glyceraldehyde-3-phosphate.
Class: Oxidoreductases (EC 1.-.-.-) > Acting on the aldehyde or oxo group of donors (EC 1.2.-.-) > With an iron-sulfur protein as acceptor (EC 1.2.7.-)
Rhea reactions: D-glyceraldehyde 3-phosphate + 2 oxidized [2Fe-2S]-[ferredoxin] + H2O = (2R)-3-phosphoglycerate + 2 reduced [2Fe-2S]-[ferredoxin] + 3 H(+) (RHEA:24148)
Cofactors recorded on its proteins: [4Fe-4S] cluster (1), tungstopterin (1)

Swiss-Prot proteins (1 in 1 organisms):
- Pyrococcus furiosus (strain ATCC 43587 / DSM 3638 / JCM 8422 / Vc1): gor (Q8U3K2)
